Organism: Homo sapiens
Source: PhosphoSitePlus regulatory sites

Modified sites with a known effect (2):
- R251 dimethylation: NQQFHKErEQPPRFA | process: carcinogenesis, induced; cell motility, induced; cell growth, induced | PMID 33420374
- K371 acetylation: RRQQEGFkGTFPDAR | process: transcription, induced | note: transcription of the IL-8 gene | PMID 35843094

Protein: NONO (non-POU domain containing octamer binding)
Protein type: Nuclear receptor co-regulator; Nucleolus; RNA splicing; RNA-binding
UniProt: Q15233
